ATXN7 (Homo sapiens): relations recorded in Comparative Toxicogenomics Database
This database curates links between chemicals and genes. Its gene-to-gene pairs are inferred by rule, often only because both genes are linked to the same chemical, so the cited papers may not show a direct effect.

ATXN7 has its expression controlled by NOG [PMID 27188386].
ATXN7 is affected by Arsenic [PMID 16835338, 25304211]; FR900359 [PMID 37730182]; N(alpha)-methyl-L-tryptophan [PMID 31054353]; Selenium [PMID 19244175]; Vitamin E [PMID 19244175]; benzo[a]pyrene [PMID 20106945, 21632981, 27901495]; benzo[a]pyrene diol epoxide I [PMID 20018196]; bisphenol A [PMID 31601247]; cadmium atom [PMID 24376830, 35301059]; caffeine [PMID 35688186]; dorsomorphin [PMID 27188386]; doxorubicin [PMID 29803840]; formaldehyde [PMID 20655997]; fulvestrant [PMID 31601247]; leflunomide [PMID 28988120]; oxaliplatin [PMID 16510598]; ozone [PMID 35430440]; paracetamol [PMID 21420995, 26690555, 33387578]; sodium arsenite [PMID 28589171]; trichostatin A [PMID 24935251, 26272509, 27188386]; valproic acid [PMID 23179753, 26272509, 27188386].